catechol degradation III (ortho-cleavage pathway)

Organisms with evidence: Acinetobacter calcoaceticus, Agrobacterium tumefaciens, Cupriavidus necator, Pseudomonas aeruginosa, Pseudomonas knackmussii, Pseudomonas putida, Pseudomonas putida mt-2, Rhizobium leguminosarum, Rhizobium leguminosarum bv. trifolii, Sinorhizobium meliloti Rm2011, Trichosporon cutaneum
Source: MetaCyc
The source copy stores no step order; order and directions below are inferred from shared metabolites.

Identifier: PWY-5417
Synonyms: β-ketoadipate pathway
Pathway class: Catechol Degradation
Sub-pathways: 3-oxoadipate degradation; catechol degradation to beta-ketoadipate
Expected taxonomic range: Fungi; Pseudomonadota
Key reactions: catechol 1,2-dioxygenase
References: PMID 761399, 7961399, 8905091, 16885292, 5916393, 3941043, 15421941

Summary:
Catechol can be degraded via either of two routes: the meta cleavage pathway (see meta cleavage pathway of aromatic compounds), or the ortho-cleavage pathway (this pathway). When degraded by this pathway, catechol is cleaved between the two ring hydroxyls by the enzyme catechol 1,2-dioxygenase forming cis,cis-muconate, which is then further metabolyzed in three steps to the important intermediate 3-oxoadipate.

3-oxoadipate is a convergence point of the two branches of the β-ketoadipate pathway (see aromatic compounds degradation via β-ketoadipate); one of the branches is this pathway, while the other one starts with protocatechuate (see protocatechuate degradation II (ortho-cleavage pathway). Once β-Ketoadipate is formed, it is converted to succinyl-CoA and acetyl-CoA.

The pathway is widely distributed among soil bacteria and fungi, even though its organization and regulation vary among species [PMID 15421941, 8905091, 3941043, 16885292]. For example, in Pseudomonas putida the genes that encode the regulatory proteins and the enzymes of this pathway are clustered into two distinct groups [PMID 761399], while in Acinetobacter calcoaceticus they are arranged in a single cluster induced by protocatechuate [PMID 7961399].

In Pseudomonas putida the enzymes involved in β-ketoadipate degradation ( β-ketoadipate:succinyl CoA transferase, and β-ketoadipyl CoA thiolase) are inducible by 3-oxoadipate [PMID 5916393].

Reactions in order:
1. catechol + oxygen => 2 H+ + cis,cis-muconate (EC 1.13.11.1; CATECHOL-12-DIOXYGENASE-RXN)
   enzyme: catechol 1,2-dioxygenase [Pseudomonas putida], encoded by catA (Q9AEQ0)
   enzyme: catechol-1,2-dioxygenase [Pseudomonas reinekei], encoded by catA (A0F0B5)
   enzyme: catechol 1,2-dioxygenase [Pseudomonas reinekei], encoded by salD (Q0VH42)
2. H+ + cis,cis-muconate => (+)-muconolactone (EC 5.5.1.1; MUCONATE-CYCLOISOMERASE-RXN)
   enzyme: (+)-muconolactone cycloisomerase [Pseudomonas reinekei], encoded by salC (Q4KPK2)
   enzyme: 2,5-dihydro-5-oxofuran-2-acetate lyase (decyclizing), gene not recorded (protein chloromuconate cycloisomerase subunit)
   enzyme: muconate cycloisomerase [Pseudomonas reinekei], encoded by catB (A0F0B3), salC (Q4KPK2)
   enzyme: muconate cycloisomerase [Pseudomonas putida], encoded by catB (P08310); cofactors: Mn2+
3. (+)-muconolactone => (4,5-dihydro-5-oxofuran-2-yl)-acetate (EC 5.3.3.4; MUCONOLACTONE-DELTA-ISOMERASE-RXN)
   enzyme: muconolactone isomerase [Ralstonia eutropha], encoded by catC (Reut_A1690)
   enzyme: muconolactone isomerase [Pseudomonas putida], encoded by catC (P00948)
   enzyme: muconolactone isomerase [Pseudomonas reinekei], encoded by catC (A0F0B4)
4. H2O + (4,5-dihydro-5-oxofuran-2-yl)-acetate => H+ + 3-oxoadipate (EC 3.1.1.24; 3-OXOADIPATE-ENOL-LACTONASE-RXN)
   enzyme: β-ketoadipate enol-lactone hydrolase [Pseudomonas putida], encoded by pcaD (Q88N36)
5. succinyl-CoA + 3-oxoadipate <=> succinate + 3-oxoadipyl-CoA (EC 2.8.3.6; 3-OXOADIPATE-COA-TRANSFERASE-RXN)
   enzyme: β-ketoadipate:succinyl CoA transferase [Pseudomonas putida], encoded by pcaI (Q01103) + pcaJ (P0A102)
6. succinyl-CoA + acetyl-CoA <=> 3-oxoadipyl-CoA + coenzyme A (EC 2.3.1.174; RXN-3641)
   enzyme: β-ketoadipyl CoA thiolase, gene not recorded (protein β-ketoadipyl CoA thiolase subunit); inhibited by Cu2+, 5-chloro-4-oxopentanoate (uncompetitive), 2-chloro-3-oxoadipate (uncompetitive), 2-hydroxy-3-oxoadipate (uncompetitive), Zn2+, hydrogen cyanide
   enzyme: 3-oxoadipyl-CoA thiolase [Pseudomonas sp. Y2], encoded by paaJ (Q845J8)
   enzyme: β-ketoadipyl-CoA thiolase [Escherichia coli], encoded by paaJ (b1397); located in cytosol
   enzyme: succinyl-CoA:acetyl-CoA C-succinyltransferase [Pseudomonas putida], encoded by pcaF (Q51956)
   enzyme: beta-ketoadipyl-CoA thiolase [Pseudomonas knackmussii], encoded by pcaF

Genes (10): catA, salD, salC, catB, catC, pcaD, pcaI, pcaJ, paaJ, pcaF
